A human gene variant entry

Variations
  mutations; OmimVar: 605984

Networks
  Epigenetic regulation by Polycomb complexes (nt06523)

Diseases
  Cohen-Gibson syndrome (H02477)

This variant is EED mutation.
KEGG variant 8726v1, Homo sapiens
Type: Loss of function
Gene: EED  embryonic ectoderm development

References
  Cooney E et al. Novel EED mutation in patient with Weaver syndrome. Am J Med Genet A 173:541-545 (2017) PMID:27868325
